(R)-pantothenate biosynthesis in Clostridium botulinum (strain Alaska E43 / Type E3)

Class: Cofactor biosynthesis

Sub-pathway: (R)-pantoate from 3-methyl-2-oxobutanoate
Step 1 of 2: 3-methyl-2-oxobutanoate hydroxymethyltransferase, gene panB (CLH_1680), UniProt B2V1L8, EC 2.1.2.11
  (6R)-5,10-methylene-5,6,7,8-tetrahydrofolate + 3-methyl-2-oxobutanoate + H2O = 2-dehydropantoate + (6S)-5,6,7,8-tetrahydrofolate [RHEA:11824]
  Cofactors: Mg(2+)
  Location: Cytoplasm
  Evidence for the pathway: by sequence model

Sub-pathway: beta-alanine from L-aspartate
Step 1 of 1: Aspartate 1-decarboxylase, gene panD (CLH_1682), UniProt B2V1M0, EC 4.1.1.11
  L-aspartate + H(+) = beta-alanine + CO2 [RHEA:19497]
  Cofactors: pyruvate
  Location: Cytoplasm
  Function: Catalyzes the pyruvoyl-dependent decarboxylation of aspartate to produce beta-alanine.
  Evidence for the pathway: by sequence model
